tyrp1b (ZFIN:ZDB-GENE-040718-249)
Organism: Danio rerio
Type: Gene Ontology causal activity model

Annotated activities:
- tyrp1b acts causally upstream of or within response to thyroid hormone [PMID 27832141]
- tyrp1b acts causally upstream of or within melanosome organization [PMID 19659755]
- tyrp1b acts causally upstream of or within melanocyte differentiation [PMID 27141993]
- tyrp1b acts causally upstream of or within retinal pigment epithelium development [PMID 27141993]
- tyrp1b acts causally upstream of or within pigmentation [PMID 19659755]